MNXR180706: stachyose fructohydrolase

Reaction: beta-D-fructose + (2R,3R,4S,5S,6R)-6-[[(2S,3R,4S,5R,6R)-3,4,5-Trihydroxy-6-[[(2S,3R,4S,5R,6R)-3,4,5-trihydroxy-6-(hydroxymethyl)oxan-2-yl]oxymethyl]oxan-2-yl]oxymethyl]oxane-2,3,4,5-tetrol = stachyose + H2O
Mass and charge balanced.
Compounds:
- beta-D-fructose (MNXM1364098; chebi:28645), C6H12O6, charge 0, SMILES OC[C@H]1O[C@](O)(CO)[C@@H](O)[C@@H]1O
- (2R,3R,4S,5S,6R)-6-[[(2S,3R,4S,5R,6R)-3,4,5-Trihydroxy-6-[[(2S,3R,4S,5R,6R)-3,4,5-trihydroxy-6-(hydroxymethyl)oxan-2-yl]oxymethyl]oxan-2-yl]oxymethyl]oxane-2,3,4,5-tetrol (MNXM41030; chebi:155215), C18H32O16, charge 0, SMILES OC[C@H]1O[C@H](OC[C@H]2O[C@H](OC[C@H]3O[C@@H](O)[C@H](O)[C@@H](O)[C@@H]3O)[C@H](O)[C@@H](O)[C@H]2O)[C@H](O)[C@@H](O)[C@H]1O
- stachyose (MNXM729340; chebi:17164), C24H42O21, charge 0, SMILES OC[C@H]1O[C@H](OC[C@H]2O[C@H](OC[C@H]3O[C@H](O[C@]4(CO)O[C@H](CO)[C@@H](O)[C@@H]4O)[C@H](O)[C@@H](O)[C@@H]3O)[C@H](O)[C@@H](O)[C@H]2O)[C@H](O)[C@@H](O)[C@H]1O
- H2O (WATER; mnx:WATER), H2O, charge 0, SMILES [H]O[H]

The same reaction in each source database:
- ModelSEED rxn34782 (stachyose fructohydrolase; R_SFH): H2O + Stachyose = Manninotriose + beta-D-Fructose
